Organism: Homo sapiens

Subunits
Epidermal growth factor receptor (EGFR, UniProt P00533), EC 2.7.10.1. Isoform 2 may act as an antagonist of EGF action
Receptor tyrosine-protein kinase erbB-2 (ERBB2, UniProt P04626), EC 2.7.10.1. Essential component of a neuregulin-receptor complex, although neuregulins do not interact with it alone. GP30 is a potential ligand for this receptor. Binds to the 5'-TCAAATTC-3' sequence in the MT-CO2 promoter and activates its transcription
Phosphatidylinositol-4-phosphate 3-kinase C2 domain-containing subunit alpha (PIK3C2A, UniProt O00443), EC 2.7.1.154. Phosphorylates PtdIns, PtdIns4P and PtdIns(4,5)P2. May play a role in clathrin-coated endocytic vesicle formation and EGF signaling cascade. May be involved in mitosis and UV-induced damage response. May be a downstream effector in insulin signaling cascade
Phosphatidylinositol-4-phosphate 3-kinase C2 domain-containing subunit beta (PIK3C2B, UniProt O00750), EC 2.7.1.154. Phosphorylates PtdIns and PtdIns4P with a preference for PtdIns. Does not phosphorylate PtdIns(4,5)P2. May be involved in EGF and PDGF signaling cascades

Enzyme or complex: EGFR-containing signaling complex